MNXR171289: reaction in the MetaNetX namespace

Reaction: adenosine 3',5'-bisphosphate + H(+) + firefly L-sulfoluciferin = 3'-phosphoadenylyl sulfate + firefly L-luciferin
Mass and charge balanced.

The same reaction in each source database:
- Rhea 59304: firefly L-luciferin + 3'-phosphoadenylyl sulfate = firefly L-sulfoluciferin + adenosine 3',5'-bisphosphate + H(+)
